Organism: Homo sapiens

Regulation collected from pathway and interaction resources:
Signalling regulators without a cited paper, each inhibits [this gene product]: ATXN1L [KEGG]
TP53 (Cellular tumor antigen p53) induces transcription of [this gene product] [HTRI, HTRIdb, JASPAR, DoRothEA confidence C; PMID 16980608]

Intercellular roles and location: cell surface, intracellular, plasma membrane transmembrane, secreted, transmembrane, transmembrane predicted

Target: ITFG1
Identifier: Q8TB96
Protein name: T-cell immunomodulatory protein